Reaction: 3 hydroxy cis myristol 7 en (MNXM1092437) [side 1] = 3 hydroxy cis myristol 7 en (MNXM1092437) [side 2]
Mass and charge balanced. Transport between compartments.
Compounds:
- 3 hydroxy cis myristol 7 en (MNXM1092437; biggM:R_3hcmrs7e)

The same reaction in each source database:
- BiGG: 3 hydroxy cis myristol 7 en [model boundary] = 3 hydroxy cis myristol 7 en [extracellular]
- BiGG: 3 hydroxy cis myristol 7 en [extracellular] = 3 hydroxy cis myristol 7 en [periplasm]
- BiGG: 3 hydroxy cis myristol 7 en [cytosol] = 3 hydroxy cis myristol 7 en [periplasm]

Names: R 3 hydroxy cis myristol 7 en exchange; R 3 Hydroxy acid transport diffusion C141 extracellularperiplasm; R 3 Hydroxy acid transport diffusion C141 periplasm

Source identifiers: BiGG EX_R_3hcmrs7e_e, BiGG RHA141tex, BiGG RHA141tpp
MetaNetX MNXR156641
